# TRAV36DV7
Organism: Homo sapiens
Identifier: A0A075B6V5
Protein name: T cell receptor alpha variable 36/delta variable 7

Regulation collected from pathway and interaction resources:
AR (Androgen receptor) regulates transcription of TRAV36DV7 [HTRIdb; PMID 20610535]

Intercellular roles and location: plasma membrane, receptor